Nr4a3 (nuclear receptor subfamily 4, group A, member 3)
Mus musculus, PhosphoSitePlus regulatory sites

Protein type: DNA-binding; Nuclear receptor; Oncoprotein
UniProt: Q9QZB6

Modified sites with a known effect (2):
- K137 sumoylation: PSTSMYFkQSPPSTP | function: protein stabilization; molecular association, regulation; acetylation; activity, inhibited | process: cell growth, inhibited; apoptosis, induced; transcription, inhibited | other binding: DNA (disrupted) | note: inhibits H3 acetylation | PMID 34383980
- S139 phosphorylation: TSMYFKQsPPSTPTT | function: sumoylation; protein stabilization; activity, inhibited | process: cell growth, inhibited; apoptosis, induced; transcription, altered | note: induces sumoylation at K137 | PMID 34383980
